Organism: Clavibacter sepedonicus (Clavibacter michiganensis subsp. sepedonicus)

Sub-pathway: S-adenosyl-L-methionine from L-methionine
Step 1 of 1: S-adenosylmethionine synthase, gene metK (CMS2024), UniProt B0REV4, EC 2.5.1.6
  L-methionine + ATP + H2O = S-adenosyl-L-methionine + phosphate + diphosphate [RHEA:21080]
  Cofactors: Mg(2+), K(+)
  Location: Cytoplasm
  Evidence for the pathway: by sequence model

Pathway: S-adenosyl-L-methionine biosynthesis (amino-acid biosynthesis) in Clavibacter sepedonicus (Clavibacter michiganensis subsp. sepedonicus).
